MNXR129929: L-lactate dehydrogenase

Reaction: NADH + 2-Oxo-4-aminobutyrate = 4-Amino-2-hydroxybutanoate + NAD(+)
Not balanced or not checked.
EC numbers: 1.1.1.27 (L-lactate dehydrogenase)

The same reaction in each source database:
- SABIO-RK 10664: NADH + H+ + 2-Oxo-4-aminobutyrate = NAD+ + 4-Amino-2-hydroxybutanoate
